Ogt (MGI:MGI:1339639)
Organism: Mus musculus
Type: Gene Ontology causal activity model

Annotated activities:
- Ogt has N-acetyltransferase activity [author statement supported by traceable reference: PMID 10801981]
- Ogt has catalytic activity [sequence similarity: PMID 9083067]
- Ogt acts causally upstream of or within protein O-linked glycosylation [sequence similarity: PMID 9083067]
- Ogt has protein O-acetylglucosaminyltransferase activity [sequence orthology: GO_REF:0000008]
- Ogt has protein binding; input Sin3a [physical interaction: PMID 17670746]
Other statements:
- Ogt (located in cytoplasm) [author statement supported by traceable reference: PMID 9083067]
- Ogt (located in intracellular anatomical structure) [author statement supported by traceable reference: PMID 10801981]
- Ogt (located in nucleus) [author statement supported by traceable reference: PMID 9083067]